EC 3.2.1.8: endo-1,4-beta-xylanase (BRENDA) (part 4 of 24)
Reaction: (Xylbeta(1-4))n + H2O = (Xylbeta(1-4))n-m + (Xylbeta(1-4))m

Canals, A.; Vega, M.C.; Gomis-Ruth, F.X.; Diaz, M.; Santamaria, R.R.; Coll, M. Structure of xylanase Xys1delta from Streptomyces halstedii (2003), Acta Crystallogr. Sect. D, 59, 1447-1453.
Organisms: Streptomyces halstedii
Reaction and mechanism: (Xylbeta(1-4))n + H2O = (Xylbeta(1-4))n-m + (Xylbeta(1-4))m ((beta/alpha)8 barrel with 2 catalytic functions, the acid/base and the nucleophile, at the C-terminal side)
Substrates and products: xylan + H2O -> ? (hydrolysis of beta-1,4-linked xylose in the xylan backbone)
Subunits: (beta/alpha)8 barrel with 2 catalytic functions, the acid/base and the nucleophile, at the C-terminal side
Crystal structure: purified recombinant catalytic domain, X-ray structure determination and analysis at 1.78 A resolution, molecular replacement method
Application: nutrition (use in bio-pulping applications); paper production (use in pre-bleaching and bio-pulping applications)
Names used: Xys1; Xys1delta

Ihsanawati; Kumasaka, T.; Kaneko, T.; Morokuma, C.; Nakamura, S.; Tanaka, N. Crystallization and preliminary X-ray studies of xylanase 10B from Thermotoga maritima (2003), Acta Crystallogr. Sect. D, 59, 1659-1661.
Organisms: Thermotoga maritima, Thermotoga maritima MSB8 / DSM 3109 / ATCC 43589
Substrates and products: xylan + H2O -> ? (hydrolysis of beta-1,4-glycosidic bonds) [Thermotoga maritima, Thermotoga maritima MSB8 / DSM 3109 / ATCC 43589]
Crystal structure: purified recombinant enzyme, sitting drop vapour diffusion method, 40 mM zinc acetate, 20 mM MES, pH 6.0, 3% ethanol, X-ray diffraction structure determination and preliminary analysis at 2.5 A resolution [Thermotoga maritima]
Names used: xylanase 10B [Thermotoga maritima]

Rogalski, J.; Oleszek, M.; Tokarzewska-Zadora, J. Purification and characterization of two endo-1,4-beta-xylanases and a 3-xylosidase from Phlebia radiata (2001), Acta Microbiol. Pol., 50, 117-128.
Organisms: Phlebia radiata, Phlebia radiata 79 / ATCC 64658
Protein: isozymes XA-1 and XA-2 [Phlebia radiata, Phlebia radiata 79 / ATCC 64658]
Substrates and products: no arabinose-releasing activity with arabinoxylan substrates from rye arabinoxylan and birchwood xylan [Phlebia radiata, Phlebia radiata 79 / ATCC 64658]; xylan + H2O -> ? (from larchwood, both isozymes are endo-acting) [Phlebia radiata, Phlebia radiata 79 / ATCC 64658]
Specific activity: 30.75 µmol/min/mg (purified isozyme XA-1) [Phlebia radiata]; 49.99 µmol/min/mg (purified isozyme XA-2) [Phlebia radiata]
Localisation: extracellular (secretion) [Phlebia radiata]
Source tissue: grown on wheat bran [Phlebia radiata]
Post-translational modification: glycoprotein (carbohydrate content of isozyme XA-1 is 6.7% and of isozyme Xa-2 3.58%) [Phlebia radiata]
Molecular weight: 15800 Da (isozyme XA-2, gel filtration) [Phlebia radiata]; 18600 Da (isozyme XA-1, gel filtration) [Phlebia radiata]
pI: 4.2 (isozyme XA-2, chromatofocusing) [Phlebia radiata]; 7.1 (isozyme XA-1, chromatofocusing) [Phlebia radiata]
Purification: isozymes XA-1 and XA-2 from culture medium, to homogeneity, purification of Xa-1 56.1fold, of Xa-2 91.2fold [Phlebia radiata]
Application: paper production (enzyme can be used in pulp-bleaching processes to remove hemicellulose and release lignin from the pulp, leading to reduction of chloride required for conventional chemical bleaching) [Phlebia radiata]
Names used: endoxylanase [Phlebia radiata]; Xa [Phlebia radiata]

Mansour, F.A.; Shereif, A.A.; Nour el-Dein, M.M.; Abou-Dobara, M.I.; Ball, A.S. Purification and characterization of xylanase from a thermophilic Streptomyces sp. K37 (2003), Acta Microbiol. Pol., 52, 159-172.
Organisms: Streptomyces sp., Streptomyces sp. K37
Reaction and mechanism: (Xylbeta(1-4))n + H2O = (Xylbeta(1-4))n-m + (Xylbeta(1-4))m (mode of action and hydrolysis pattern) [Streptomyces sp.]
Substrates and products: arabinogalactan + H2O -> ? [Streptomyces sp., Streptomyces sp. K37]; substrate specificity, no activity with cellulose, carboxymethylcellulose, 4-nitrophenyl beta-D-xylopyranoside, and 4-nitrophenyl beta-D-glucopyranoside [Streptomyces sp., Streptomyces sp. K37]; xylan + H2O -> ? (from oat spelt or birchwood, no release of arabinose) [Streptomyces sp., Streptomyces sp. K37]
Specific activity: 128.8 µmol/min/mg (purified enzyme) [Streptomyces sp.]
Post-translational modification: glycoprotein (73.97% carbohydrate content) [Streptomyces sp.]
Subunits: monomer (1 * 26400, SDS-PAGE) [Streptomyces sp.]
Molecular weight: 24300 Da (gel filtration) [Streptomyces sp.]; 26400 Da (1 * 26400, SDS-PAGE) [Streptomyces sp.]
pH optimum: 6 [Streptomyces sp.]
pH range: 4-12 (86% of maximal activity at pH 4.0, 97% at pH 8.0, 30% activity at pH 10.0-12.0) [Streptomyces sp.]
Temperature optimum: 60 °C [Streptomyces sp.]
Temperature range: 30-75 °C (about 50% of maximal activity at 50°C and 75°C) [Streptomyces sp.]
Purification: 33.5fold to homogeneity by ultrafiltration, cation exchange chromatography, and gel filtration [Streptomyces sp.]
Names used: endoxylanase [Streptomyces sp.]; xylanase [Streptomyces sp.]

Damaso, M.C.T.; Almeida, M.S.; Kurtenbach, E.; Martins, O.B.; Pereira, N.Jr.; Andrade, C.M.M.C.; Albano, R.M. Optimized expression of a thermostable xylanase from Thermomyces lanuginosus in Pichia pastoris (2003), Appl. Environ. Microbiol., 69, 6064-6072.
Organisms: Thermomyces lanuginosus, Thermomyces lanuginosus IOC-4145
Protein: XYNA (O43097) (gene XynA) [Thermomyces lanuginosus, Thermomyces lanuginosus IOC-4145]
Substrates and products: xylan + H2O -> ? [Thermomyces lanuginosus, Thermomyces lanuginosus IOC-4145]
Subunits: x * 21900-22300, recombinant enzyme, SDS-PAGE [Thermomyces lanuginosus]
pH optimum: 6 (assay at) [Thermomyces lanuginosus]
Temperature optimum: 75 °C (native and recombinant enzyme) [Thermomyces lanuginosus]
Thermal stability: 70 °C (80 min, 60% remaining activity, native and recombinant enzyme) [Thermomyces lanuginosus]; 80 °C (40 min, 60% remaining activity, native and recombinant enzyme) [Thermomyces lanuginosus]
Cloning: gene XynA, overexpression in Pichia pastoris, method optimization, functional expression under control of the AOX1 promotor [Thermomyces lanuginosus]
Purification: recombinant enzyme from Pichia pastoris, and native enzyme, by gel filtration [Thermomyces lanuginosus]
Names used: xylanase [Thermomyces lanuginosus]

George, S.P.; Ahmad, A.; Rao, M.B. Involvement of a lysine residue in the active site of a thermostable xylanase from Thermomonospora sp (2001), Biochem. Biophys. Res. Commun., 282, 48-54.
Organisms: Thermomonospora sp.
Reaction and mechanism: (Xylbeta(1-4))n + H2O = (Xylbeta(1-4))n-m + (Xylbeta(1-4))m (a lysine residue is involved in substrate binding and is located at the binding site)
Substrates and products: xylan + H2O -> ? (from oat spelt)
kcat: 223.3 s-1 for xylan (50°C)
Specific activity: 455 µmol/min/mg (purified enzyme)
Source tissue: optimal growth at pH 9.0 and 50°C
Subunits: x * 38000; the enzyme is composed of 38% alpha-helix and 10% beta-sheet
Molecular weight: 38000 Da (x * 38000)
Temperature optimum: 80 °C
pI: 4.2 (isoelectric focusing)
pH stability: 5-10 (stable, 75% residual activity)
Thermal stability: 80 °C (half-life 86 min); 90 °C (half-life 30 min); 100 °C (half-life 15 min)
Purification: 13.3fold to homogeneity
Names used: enzyme belongs to family 10; Xyl I; xylanase

Roy, I.; Sharma, A.; Gupta, M.N. Three-phase partitioning for simultaneous renaturation and partial purification of Aspergillus niger xylanase (2004), Biochim. Biophys. Acta, 1698, 107-110.
Organisms: Aspergillus niger
Substrates and products: xylan + H2O -> ? (from oat spelt)
Specific activity: 310 µmol/min/mg (partially purified enzyme)
pH optimum: 5.6 (assay at)
Temperature optimum: 40 °C (assay at)
Purification: partial, 21fold by three-phase partitioning of urea-DTT-denatured enzyme
Renaturation: enzyme is denatured by 8 M urea and 100 mM DTT, renaturation to 93% recovered activity by three-phase partitioning method using an ammonium sulfate, water, and tert-butanol mixture obtaining organic phase, interfacial precipitate and aqueous phase, the latter bearing the partially purified enzyme
Names used: xylanase

Saraswat, V.; Bisaria, V.S. Purification, characterization and substrate specificities of xylanase isoenzymes from Melanocarpus albomyces IIS 68 (2000), Biosci. Biotechnol. Biochem., 64, 1173-1180.
Organisms: Melanocarpus albomyces, Melanocarpus albomyces IIS 68
Protein: isozymes: Ia, Ib, Ic, IIa, IIb, IIc, IId, only isozyme Ic is constitutive [Melanocarpus albomyces, Melanocarpus albomyces IIS 68]
Substrates and products: 4-nitrophenyl beta-D-xylopyranoside + H2O -> 4-nitrophenol + beta-D-xylopyranose (only isozyme IIa shows beta-xylosidase activity) [Melanocarpus albomyces, Melanocarpus albomyces IIS 68]; beechwood xylan + H2O -> ? [Melanocarpus albomyces, Melanocarpus albomyces IIS 68]; birchwood xylan + H2O -> ? [Melanocarpus albomyces, Melanocarpus albomyces IIS 68]; substrate specificity for different xylans, overview, isozyme Ia, Ib, Ic, and IIa show also arabinose-releasing property on larchwood xylan [Melanocarpus albomyces, Melanocarpus albomyces IIS 68]; xylan + H2O -> xylooligosaccharides + D-xylose + xylobiose (substrate specificity of isozymes with different xylans: isozymes Ia, Ib, and Ic prefer larchwood arabinoglucurono xylan, isozymes IIa and IIc prefer birchwood glucurono xylan, isozyme IIb and IId prefer beechwood glucuronoxylan, another substrate is xylan from oat spelt, solka floc xylan is utilized only by isozyme Ic; product: isozyme Ia produces only xylooligosaccharides) [Melanocarpus albomyces, Melanocarpus albomyces IIS 68]
Metals and ions: Ba2+ (activation of isozyme IIb) [Melanocarpus albomyces]; Ca2+ (activation of isozyme IIb) [Melanocarpus albomyces]; Co2+ (activation of isozyme IIb) [Melanocarpus albomyces]; Mg2+ (activation of isozymes Ic and IIb) [Melanocarpus albomyces]; Mn2+ (activation of isozyme IIb) [Melanocarpus albomyces]; Ni2+ (activation of isozymes Ic and IIb) [Melanocarpus albomyces]
Activators (+): iodoacetic acid (activation of isozymes Ic and IIB) [Melanocarpus albomyces]
Inhibitors (-): Ba2+ (inhibition of isozyme Ic) [Melanocarpus albomyces]; Co2+ (inhibition of isozyme Ic) [Melanocarpus albomyces]; Fe3+ (inhibition of isozyme Ic) [Melanocarpus albomyces]; Hg2+ (inhibition of isozymes Ic and IIb) [Melanocarpus albomyces]; Mn2+ (inhibition of isozyme Ic) [Melanocarpus albomyces]; N-bromosuccinimide (inhibition of isozymes Ic and IIb) [Melanocarpus albomyces]; SDS (inhibition of isozyme IIb) [Melanocarpus albomyces]
KM: Km in mg/ml [Melanocarpus albomyces]
kcat: 10.5 s-1 for birchwood xylan (isozyme IIc, pH 6.0, 70°C) [Melanocarpus albomyces]; 10.7 s-1 for beechwood xylan (isozyme IId, pH 6.0, 70°C) [Melanocarpus albomyces]; 13.9 s-1 for larchwood xylan (isozyme Ia, pH 6.0, 70°C) [Melanocarpus albomyces]; 41.2 s-1 for larchwood xylan (isozyme Ib, pH 6.0, 70°C) [Melanocarpus albomyces]; 53.4 s-1 for larchwood xylan (isozyme Ic, pH 6.0, 70°C) [Melanocarpus albomyces]; 73 s-1 for birchwood xylan (isozyme IIa, pH 6.0, 70°C) [Melanocarpus albomyces]; 83.8 s-1 for beechwood xylan (isozyme IIb, pH 6.0, 70°C) [Melanocarpus albomyces]
Specific activity: activity with different xylans, overview [Melanocarpus albomyces]; 3.33 µmol/min/mg (isozyme IIa, substrate oat spelt xylan) [Melanocarpus albomyces]; 3.91 µmol/min/mg (isozyme IId, substrate oat spelt xylan) [Melanocarpus albomyces]; 6.31 µmol/min/mg (isozyme IIc, substrate oat spelt xylan) [Melanocarpus albomyces]; 11.68 µmol/min/mg (isozyme IIb, substrate oat spelt xylan) [Melanocarpus albomyces]; 36.58 µmol/min/mg (isozyme Ib, substrate oat spelt xylan) [Melanocarpus albomyces]; 48.74 µmol/min/mg (isozyme Ia, substrate oat spelt xylan) [Melanocarpus albomyces]; 142.7 µmol/min/mg (isozyme Ic, substrate oat spelt xylan) [Melanocarpus albomyces]
Subunits: monomer (1 * 22900, isozyme Ia, SDS-PAGE, 1 * 20700, isozyme Ib, SDS-PAGE, 1 * 18600, isozyme Ic, SDS-PAGE, 1 * 31300, isozyme IIa, SDS-PAGE, 1 * 25400, isozyme IIb, SDS-PAGE, 1 * 38500, isozyme IIc, SDS-PAGE, 1 * 34300, isozyme IId, SDS-PAGE) [Melanocarpus albomyces]
Molecular weight: 17100 Da (isozyme Ic, gel filtration) [Melanocarpus albomyces]; 18600 Da (1 * 22900, isozyme Ia, SDS-PAGE, 1 * 20700, isozyme Ib, SDS-PAGE, 1 * 18600, isozyme Ic, SDS-PAGE, 1 * 31300, isozyme IIa, SDS-PAGE, 1 * 25400, isozyme IIb, SDS-PAGE, 1 * 38500, isozyme IIc, SDS-PAGE, 1 * 34300, isozyme IId, SDS-PAGE) [Melanocarpus albomyces]; 20500 Da (isozyme Ib, gel filtration) [Melanocarpus albomyces]; 20700 Da (1 * 22900, isozyme Ia, SDS-PAGE, 1 * 20700, isozyme Ib, SDS-PAGE, 1 * 18600, isozyme Ic, SDS-PAGE, 1 * 31300, isozyme IIa, SDS-PAGE, 1 * 25400, isozyme IIb, SDS-PAGE, 1 * 38500, isozyme IIc, SDS-PAGE, 1 * 34300, isozyme IId, SDS-PAGE) [Melanocarpus albomyces]; 22900 Da (1 * 22900, isozyme Ia, SDS-PAGE, 1 * 20700, isozyme Ib, SDS-PAGE, 1 * 18600, isozyme Ic, SDS-PAGE, 1 * 31300, isozyme IIa, SDS-PAGE, 1 * 25400, isozyme IIb, SDS-PAGE, 1 * 38500, isozyme IIc, SDS-PAGE, 1 * 34300, isozyme IId, SDS-PAGE) [Melanocarpus albomyces]; 23700 Da (isozyme Ia, gel filtration) [Melanocarpus albomyces]; 25100 Da (isozyme IIb, gel filtration) [Melanocarpus albomyces]; 25400 Da (1 * 22900, isozyme Ia, SDS-PAGE, 1 * 20700, isozyme Ib, SDS-PAGE, 1 * 18600, isozyme Ic, SDS-PAGE, 1 * 31300, isozyme IIa, SDS-PAGE, 1 * 25400, isozyme IIb, SDS-PAGE, 1 * 38500, isozyme IIc, SDS-PAGE, 1 * 34300, isozyme IId, SDS-PAGE) [Melanocarpus albomyces]; 31300 Da (1 * 22900, isozyme Ia, SDS-PAGE, 1 * 20700, isozyme Ib, SDS-PAGE, 1 * 18600, isozyme Ic, SDS-PAGE, 1 * 31300, isozyme IIa, SDS-PAGE, 1 * 25400, isozyme IIb, SDS-PAGE, 1 * 38500, isozyme IIc, SDS-PAGE, 1 * 34300, isozyme IId, SDS-PAGE) [Melanocarpus albomyces]; 31700 Da (isozyme IIa, gel filtration) [Melanocarpus albomyces]; 32200 Da (isozyme IId, gel filtration) [Melanocarpus albomyces]; 34300 Da (1 * 22900, isozyme Ia, SDS-PAGE, 1 * 20700, isozyme Ib, SDS-PAGE, 1 * 18600, isozyme Ic, SDS-PAGE, 1 * 31300, isozyme IIa, SDS-PAGE, 1 * 25400, isozyme IIb, SDS-PAGE, 1 * 38500, isozyme IIc, SDS-PAGE, 1 * 34300, isozyme IId, SDS-PAGE) [Melanocarpus albomyces]; 38500 Da (1 * 22900, isozyme Ia, SDS-PAGE, 1 * 20700, isozyme Ib, SDS-PAGE, 1 * 18600, isozyme Ic, SDS-PAGE, 1 * 31300, isozyme IIa, SDS-PAGE, 1 * 25400, isozyme IIb, SDS-PAGE, 1 * 38500, isozyme IIc, SDS-PAGE, 1 * 34300, isozyme IId, SDS-PAGE) [Melanocarpus albomyces]; 39800 Da (isozyme IIc, gel filtration) [Melanocarpus albomyces]
pH optimum: 5.5 (isozyme Ib) [Melanocarpus albomyces]; 6 (isozymes Ia and Ic) [Melanocarpus albomyces]; 7 (isozymes IIb and IId) [Melanocarpus albomyces]; 8 (isozyme IIc) [Melanocarpus albomyces]; 8.5 (isozyme IIa) [Melanocarpus albomyces]
Temperature optimum: 55 °C (isozyme IIc) [Melanocarpus albomyces]; 60 °C (isozymes IIa and IIb) [Melanocarpus albomyces]; 65 °C (isozyme IId) [Melanocarpus albomyces]; 70 °C (isozymes Ia, Ib, and Ic) [Melanocarpus albomyces]
pI: 4.2 (isozyme IIa, isoelectric focusing) [Melanocarpus albomyces]; 4.2 (isozyme IIb, isoelectric focusing) [Melanocarpus albomyces]; 6 (isozyme Ia, isoelectric focusing) [Melanocarpus albomyces]; 6 (isozyme Ib, isoelectric focusing) [Melanocarpus albomyces]; 6 (isozyme Ic, isoelectric focusing) [Melanocarpus albomyces]
Thermal stability: half-lives of the 7 isozymes at different temperatures, isozyme Ia is the most stable, overview [Melanocarpus albomyces]; 60 °C (isozyme IIb shows a half-life of 94.5 min, isozyme IId of 85.6 min, isozyme Ia of 164.3 min) [Melanocarpus albomyces]; 70 °C (isozyme Ia shows a half-life of 16.7 min, isozyme IId of 15.6 min) [Melanocarpus albomyces]; 80 °C (all isozymes are inactivated within 10 min) [Melanocarpus albomyces]
Purification: 7 isozymes to homogeneity by gel filtration and ion-exchange chromatography, overview [Melanocarpus albomyces]
Names used: xylanase [Melanocarpus albomyces]

Takahashi, H.; Nakai, R.; Nakamura, S. Purification and partial characterization of a basic xylanase produced by thermoalkaliphilic Bacillus sp. strain TAR-1 (2000), Biosci. Biotechnol. Biochem., 64, 887-890.
Organisms: Bacillus sp. (in: Bacteria), Bacillus sp. (in: Bacteria) TAR-1
Protein: enzyme XynT [Bacillus sp. (in: Bacteria), Bacillus sp. (in: Bacteria) TAR-1]
Substrates and products: xylan + H2O -> xylobiose + xylotriose + xylotetraose + xylooligosaccharides (from oat spelt) [Bacillus sp. (in: Bacteria), Bacillus sp. (in: Bacteria) TAR-1]
Specific activity: 270 µmol/min/mg (purified enzyme) [Bacillus sp. (in: Bacteria)]
Localisation: extracellular [Bacillus sp. (in: Bacteria)]
Subunits: x * 23000, SDS-PAGE [Bacillus sp. (in: Bacteria)]
Molecular weight: 23000 Da (x * 23000, SDS-PAGE) [Bacillus sp. (in: Bacteria)]
pH optimum: 6-7 [Bacillus sp. (in: Bacteria)]
pH range: 5-8 (broad pH profile) [Bacillus sp. (in: Bacteria)]
Temperature optimum: 70 °C [Bacillus sp. (in: Bacteria)]
pI: 4.6-4.7 (above, isoelectric focusing) [Bacillus sp. (in: Bacteria)]
pH stability: 8-10 (stable for 3 h at 50°C) [Bacillus sp. (in: Bacteria)]
Thermal stability: 55 °C (sharp decline in activity above at pH 6.0) [Bacillus sp. (in: Bacteria)]
Purification: from culture supernatant, to homogeneity [Bacillus sp. (in: Bacteria)]
Names used: basic xylanase [Bacillus sp. (in: Bacteria)]; enzyme belongs to the family 11/G of endoxylanases [Bacillus sp. (in: Bacteria)]; XynT [Bacillus sp. (in: Bacteria)]

Bakalova, N.G.; Petrova, S.D.; Atev, A.P.; Bhat, M.K.; Kolev, D.N. Biochemical and catalytic properties of endo-1,4-beta-xylanases from Thermomyces lanuginosus (wild and mutant strains) (2002), Biotechnol. Lett., 24, 1167-1172.
Organisms: Thermomyces lanuginosus
Protein: strain ATCC 44008, cellulase-free wild-type R-MB and mutant M1
Reaction and mechanism: (Xylbeta(1-4))n + H2O = (Xylbeta(1-4))n-m + (Xylbeta(1-4))m (histidine, tryptophan residues and carboxylic groups are involved in substrate binding or catalysis)
Substrates and products: 4-O-methyl-glucuronoxylan + H2O -> ?; no activity with mannan, araban, galactomannan, inulin, Avicel, soluble starch, sodium carboxymethylcellulose, 2- or 4-nitrophenyl-gluco-, xylo-, manno-, galacto-pyranosides, and arabinofuranoside; xylan + H2O -> ? (commercial substrate and from oat spelts and larch sawdust, the latter being the best substrate for wild-type and mutant enzyme)
Specific activity: 1660 µmol/min/mg (purified wild-type enzyme)
Localisation: extracellular
Source tissue: organism is grown on corn cobs
Post-translational modification: glycoprotein (0.74% carbohydrate content of the wild-type enzyme, 11.8% of the mutant enzyme)
Subunits: monomer (1 * 22000, wild-type enzyme, SDS-PAGE, 1 * 24000, mutant enzyme, SDS-PAGE)
Molecular weight: 22000 Da (wild-type enzyme, gel filtration); 24000 Da (mutant enzyme, gel filtration)
pH optimum: 6.7 (mutant enzyme); 7 (wild-type enzyme)
pH range: 3-9
Temperature optimum: 60 °C (wild-type enzyme); 70 °C (mutant enzyme)
pI: 6 (mutant enzyme); 6 (wild-type enzyme)
pH stability: 8.3 (wild-type and mutant enzymes, stable up to 24 h at 50°C, 60% remaining activity)
Thermal stability: 70 °C (mutant enzyme retains over 50% activity after 2 h)
Purification: native wild-type, 17fold, and mutant enzymes, to homogeneity by anion exchange chromatography and gel filtration
Application: paper production (use in treatment of paper pulps)
Names used: the enzyme belongs to family 11 of glycosyl hydrolases; xylanase

Katapodis, P.; Vrsanska, M.; Kekos, D.; Nerinckx, W.; Biely, P.; Claeyssens, M.; Macris, B.J.; Christakopoulos, P. Biochemical and catalytic properties of an endoxylanase purified from the culture filtrate of Sporotrichum thermophile (2003), Carbohydr. Res., 338, 1881-1890.
Organisms: Thermothelomyces heterothallicus
Protein: strain ATCC 34628
Reaction and mechanism: (Xylbeta(1-4))n + H2O = (Xylbeta(1-4))n-m + (Xylbeta(1-4))m (mode of action, substrate specificity, substrate binding mechanism)
Substrates and products: 2-chloro-4-nitrophenyl beta-D-xylobioside + H2O -> ?; 4-methylumbelliferyl-beta-xylobiose + H2O -> ? (enzyme cleaves at the second glycosidic bond adjacent to the aglycon); 4-methylumbelliferyl-beta-xylotriose + H2O -> ? (highly preferred substrate, enzyme cleaves at the second glycosidic bond adjacent to the aglycon); 4-O-methyl-D-glucuronoxylan + H2O -> xylose + xylobiose + ? (from beechwood; product: main products, also release of acidic xylooligosaccharides); no activity with 4-nitrophenyl beta-D-xylopyranoside and 4-nitrophenyl cellobioside; O-acetyl-4-O-methyl-D-glucuronoxylan + H2O -> xylose + xylobiose (from beechwood; product: main products); rhodymenan + H2O -> xylose + xylobiose + xylotetraose + xylopentaose (from beechwood, a beta(1-4)-beta(1-3)-xylan; product: main products, isomeric oligosaccharides)
Inhibitors (-): (S)-4,5-epoxypentyl-beta-D-xyloside; omega-epoxyalkyl glycosides of D-xylopyranose (irreversible)
Ki: Ki values of omega-epoxyalkyl glycosides of D-xylopyranose, overview
KM: 0.45 mM for 4-methylumbelliferyl-beta-xylobiose (pH 5.0, 50°C); 0.5 mM for 2-chloro-4-nitrophenyl beta-D-xylobioside (pH 5.0, 50°C); 0.53 mM for 4-methylumbelliferyl-beta-xylotriose (pH 5.0, 50°C)
kcat: 0.06 s-1 for 4-methylumbelliferyl-beta-xylobiose (pH 5.0, 50°C); 0.13 s-1 for 2-chloro-4-nitrophenyl beta-D-xylobioside (pH 5.0, 50°C); 66.58 s-1 for 4-methylumbelliferyl-beta-xylotriose (pH 5.0, 50°C)
Specific activity: 875 µmol/min/mg (purified enzyme)
Localisation: extracellular (secretion)
Subunits: x * 25000, SDS-PAGE
Molecular weight: 25000 Da (x * 25000, SDS-PAGE)
pH optimum: 5
Temperature optimum: 70 °C
pI: 7.1 (isoelectric focusing)
pH stability: 4 (63% remaining activity); 5 (50°C, 24 h, 80% remaining activity); 6 (55% remaining activity)
Thermal stability: 50 °C (pH 5.0, 24 h, 80% remaining activity); 60 °C (half-life 150 min); 70 °C (half-life 15 min); 80 °C (24% remaining activity)
Purification: 13.3fold from culture filtrate to homogeneity by ion exchange and gel filtration chromatography
Names used: endoxylanase

Ramos, C.; Morais, H.; Forgacs, E.; Cserhati, T.; Matos, N.; Oliveira, J.S. Biochemical characterization of xylanases of four strains of Lentinus edodes (2000), Chem. Environ. Res., 9, 219-227.
Organisms: Lentinula edodes
Protein: 4 strains
Substrates and products: xylan + H2O -> ? (from birchwood)
Subunits: x * 24000, Xyl16-3, SDS-PAGE, x * 53000, Xylam, SDS-PAGE, x * 65000, Xyl1-3, SDS-PAGE, x * 90000, Xyl6-6, SDS-PAGE
Molecular weight: 24000 Da (x * 24000, Xyl16-3, SDS-PAGE, x * 53000, Xylam, SDS-PAGE, x * 65000, Xyl1-3, SDS-PAGE, x * 90000, Xyl6-6, SDS-PAGE); 53000 Da (x * 24000, Xyl16-3, SDS-PAGE, x * 53000, Xylam, SDS-PAGE, x * 65000, Xyl1-3, SDS-PAGE, x * 90000, Xyl6-6, SDS-PAGE); 65000 Da (x * 24000, Xyl16-3, SDS-PAGE, x * 53000, Xylam, SDS-PAGE, x * 65000, Xyl1-3, SDS-PAGE, x * 90000, Xyl6-6, SDS-PAGE); 90000 Da (x * 24000, Xyl16-3, SDS-PAGE, x * 53000, Xylam, SDS-PAGE, x * 65000, Xyl1-3, SDS-PAGE, x * 90000, Xyl6-6, SDS-PAGE)
pH optimum: 4 (Xylam and Xyl16-3); 5 (Xyl6-6 and Xyl1-3)
Temperature optimum: 50 °C (Xylam and Xyl6-6, pH 5.0); 60 °C (Xyl1-3, pH 5.0); 90 °C (Xyl16-3, pH 5.0)
pI: 6 (Xyl1-3, isoelectric focusing); 6 (Xyl16-3, isoelectric focusing); 7 (Xyl6-6, isoelectric focusing); 7.1 (Xylam, isoelectric focusing)
Thermal stability: 100 °C (1 h, purified Xyl16-3, 50% remaining activity)
Purification: from 4 strains, to homogeneity
Names used: beta-xylanase; Xyl

Turkiewicz, M.; Kalinowska, H.; Zielinska, M.; Bielecki, S. Purification and characterization of two endo-1,4-b-xylanases from Antarctic krill, Euphausia superba Dana (2000), Comp. Biochem. Physiol. B, 127, 325-335.
Organisms: Euphausia superba
Protein: from krill, 2 isozymes A and B
Substrates and products: 4-nitrophenyl beta-D-xylopyranoside + H2O -> 4-nitrophenol + beta-D-xylopyranose (beta-xylosidase activity); xylan + H2O -> D-xylose + ? (from oat spelt)
Metals and ions: Ca2+ (activation of isozymes A and B); Mg2+ (activation of isozymes A and B); PMSF (activation of isozymes A and B); Soybean trypsin inhibitor (activation of isozymes A and B)
Activators (+): activity is not affected by L-cysteine and 1,1-dithioerythreitol
Inhibitors (-): Co2+; Cu2+; iodoacetate (isozymes A and B); Mn2+; activity is not affected by L-cysteine and 1,1-dithioerythreitol; N-bromosuccinimide (strong inhibition, isozymes A and B); p-chloromercuribenzoate (isozymes A and B); Zn2+
Specific activity: 4780 µmol/min/mg (purified isozyme B); 6820 µmol/min/mg (purified isozyme A)
Molecular weight: 25000 Da (isozyme B, gel filtration); 45000 Da (isozyme A, gel filtration)
pH optimum: 5.7-6 (isozymes A and B)
Temperature optimum: 37-40 °C (isozymes A and B)
pH stability: 5-7.5 (isozymes A and B)
Thermal stability: very low thermostability of isozymes A and B; 25 °C (stable up to for at least 10 min, rapid inactivation above, isozymes A and B); 45 °C (complete loss of activity within 5 min, isozymes A and B)
Stability: Ca2+, Mg2+, DTT, L-cysteine, soybean trypsin inhibitor, PMSF, as well as a 17 kDa component from krill extract, stabilize the isozymes A and B
Storage: unstable enzyme
Purification: isozymes A, 118fold, and B, 82fold
Names used: (1-4)-beta-xylan 4-xylanohydrolase; 1,4-beta-xylan xylanohydrolase; beta-1,4-xylan xylanohydrolase; beta-1,4-xylanase; beta-D-xylanase; beta-xylanase; endo(1-4)beta-xylanase; endo-1,4-beta-D-xylanase; endo-1,4-beta-xylanase; endo-1,4-xylanase; endo-beta-1,4-xylanase; xylanase

Georis, J.; Giannotta, F.; De Buyl, E.; Granier, B.; Frere, J.M. Purification and properties of three endo-beta-1,4-xylanases produced by Streptomyces sp. strain S38 which differ in their ability to enhance the bleaching of kraft pulps (2000), Enzyme Microb. Technol., 26, 178-186.
Organisms: Streptomyces sp., Streptomyces sp. S38
Protein: enzymes Xyl1, Xyl2, and Xyl3 [Streptomyces sp., Streptomyces sp. S38]
Natural substrates and products: xylan + H2O -> ? (delignification of hardwood and softwood, the enzymes are differing in their bleaching potential, Xyl1 is more effective tahn Xyl2 and Xyl3) [Streptomyces sp., Streptomyces sp. S38]
Substrates and products: 4-nitrophenyl arabinofuranoside + H2O -> 4-nitrophenol + arabinofuranose (Xyl2 and Xyl3 show arabinofuranosidase activity) [Streptomyces sp., Streptomyces sp. S38]; 4-nitrophenyl cellobioside + H2O -> 4-nitrophenol + cellobiose (Xyl2 and Xyl3 show cellulase activity) [Streptomyces sp., Streptomyces sp. S38]; 4-nitrophenyl xylopyranoside + H2O -> 4-nitrophenol + xylopyranose (Xyl2 and Xyl3 show xylosidase activity) [Streptomyces sp.]; no activity on CM-cellulose [Streptomyces sp., Streptomyces sp. S38]; xylan + H2O -> ? (from birchwood or oat spelt) [Streptomyces sp., Streptomyces sp. S38]
Specific activity: 5700 µmol/min/mg (purified Xyl1, substrate birchwood xylan, at 50°C) [Streptomyces sp.]
Localisation: extracellular (secretion of enzymes) [Streptomyces sp.]
Source tissue: highest enzyme production rate from culture on minimal medium at pH 7.0 and 55°C [Streptomyces sp.]
Subunits: x * 24500, Xyl1, SDS-PAGE, x * 37500, Xyl2, SDS-PAGE, x * 38000, Xyl3, SDS-PAGE [Streptomyces sp.]
Molecular weight: 24500 Da (x * 24500, Xyl1, SDS-PAGE, x * 37500, Xyl2, SDS-PAGE, x * 38000, Xyl3, SDS-PAGE) [Streptomyces sp.]; 37500 Da (x * 24500, Xyl1, SDS-PAGE, x * 37500, Xyl2, SDS-PAGE, x * 38000, Xyl3, SDS-PAGE) [Streptomyces sp.]; 38000 Da (x * 24500, Xyl1, SDS-PAGE, x * 37500, Xyl2, SDS-PAGE, x * 38000, Xyl3, SDS-PAGE) [Streptomyces sp.]
pH optimum: 6-7.5 (Xyl2) [Streptomyces sp.]; 6-6.5 (Xyl1) [Streptomyces sp.]; 6-8 (Xyl3) [Streptomyces sp.]
Temperature optimum: 60 °C [Streptomyces sp.]
pI: 4.9 (Xyl2, isoelectric focusing) [Streptomyces sp.]; 4.9 (Xyl3, isoelectric focusing) [Streptomyces sp.]; 5.5 (Xyl1, isoelectric focusing) [Streptomyces sp.]
pH stability: 3-10 (Xyl1-Xyl3, no loss of activity in 7 days at 20°C) [Streptomyces sp.]
Thermal stability: 50 °C (Xyl1-Xyl3 are stable for 16 h) [Streptomyces sp.]; 60 °C (half-lives: Xyl1 10 min, Xyl2 30 min, Xyl3 70 min) [Streptomyces sp.]
Purification: 3 enzymes to homogeneity from culture supernatant [Streptomyces sp.]
Application: paper production (enzyme has biodelignification potential and can be used in bleaching of kraft pulps, method development, overview) [Streptomyces sp.]
Names used: endo-beta-1,4-xylanase [Streptomyces sp.]; Xyl1 belongs to family 11, while Xyl2 and Xyl3 belong to family 10 of glycohydrolases [Streptomyces sp.]

Martinez-Trujillo, A.; Perez-Avalos, O.; Ponce-Noyola, T. Enzymatic properties of a purified xylanase from mutant PN-120 of Cellulomonas flavigena (2003), Enzyme Microb. Technol., 32, 401-406.
Organisms: Cellulomonas flavigena, Cellulomonas flavigena CDBB531
Protein: and its mutant PN-120 [Cellulomonas flavigena, Cellulomonas flavigena CDBB531]
Substrates and products: xylan + H2O -> ? (from birchwood) [Cellulomonas flavigena, Cellulomonas flavigena CDBB531]
KM: wild-type and mutant strain enzyme [Cellulomonas flavigena]
Specific activity: 322 µmol/min/mg (purified wild-type enzyme) [Cellulomonas flavigena]; 2500 µmol/min/mg (purified mutant enzyme) [Cellulomonas flavigena]
Localisation: extracellular [Cellulomonas flavigena]
Subunits: x * 56000, wild-type and mutant strain enzyme, SDS-PAGE [Cellulomonas flavigena]
Molecular weight: 56000 Da (x * 56000, wild-type and mutant strain enzyme, SDS-PAGE) [Cellulomonas flavigena]
pH optimum: 6.5 (wild-type enzyme) [Cellulomonas flavigena]; 7 (mutant enzyme) [Cellulomonas flavigena]
pH range: 6.5-9 (the mutant enzyme shows higher activity at pH 9.0 than the wild-type enzyme) [Cellulomonas flavigena]
Temperature optimum: 50-55 °C (wild-type enzyme) [Cellulomonas flavigena]; 55 °C (mutant enzyme) [Cellulomonas flavigena]
pI: 6 (isoelectric focusing, wild-type and mutant strain enzyme) [Cellulomonas flavigena]
Purification: wild-type, 27.5fold, and mutant strain enzyme, 30.6fold, to homogeneity from culture supernatant [Cellulomonas flavigena]
Names used: xylanase [Cellulomonas flavigena]

Cepeljnik, T.; Krizaj, I.; Marinsek-Logar, R. Isolation and characterization of the Pseudobutyrivibrio xylanivorans Mz5T xylanase XynT - the first family 11 endoxylanase from rumen Butyrivibrio-related bacteria (2004), Enzyme Microb. Technol., 34, 219-227.
Organisms: Pseudobutyrivibrio xylanivorans
Protein: rumen bacteria, strain Mz5T, DSM14809, enzyme XynT, 2 isozymes
Substrates and products: no activity against other polysaccharides, no arabinofuranosidase and beta-xylosidase activity, enzyme contains no xylan-binding domain; xylan + H2O -> xylooligosaccharides (substrate from brichwood, beechwood, or oat spelt soluble fraction, the latter being the best substrate, endoxylanase activity)
Specific activity: 14.5 µmol/min/mg (purified enzyme)
Subunits: x * 30000, SDS-PAGE
Molecular weight: separation of 2 isozymes with different MW by native PAGE; 30000 Da (x * 30000, SDS-PAGE)
pH optimum: 5.6
Temperature optimum: 38 °C
pI: 4.9 (purified isozymes with 2 pI values, isoelectric focusing); 6 (purified isozyme with 2 pI values, isoelectric focusing)
Cloning: partial DNA and amino acid sequencing
Purification: by ammonium sulfate precipitation and hydrophobic interaction chromatography, to homogeneity, 2 isozymes
Application: nutrition (possible usage as feed additive for animals in order to diminish health problems and enhance proliferation of beneficial microflora)
Names used: endoxylanase; enzyme belongs to family 11 of glycosyl hydrolases; XynT

Sa-Pereira, P.; Carvalho, A.S.L.; Costa-Ferreira, M.; Aires-Barros, M.R. Thermostabilization of Bacillus subtilis CCMI 966 xylanases with trehalose. Study of deactivation kinetics (2004), Enzyme Microb. Technol., 34, 278-282.
Organisms: Bacillus subtilis, Bacillus subtilis CCMI 966
Protein: 2 isozymes: alkaline XylI and neutral XylII [Bacillus subtilis, Bacillus subtilis CCMI 966]
Activators (+): trehalose (activates both isozymes and stabilizes them at higher temperatures) [Bacillus subtilis]
pI: 4.6-4.7 (alkaline isozyme XylI) [Bacillus subtilis]; 7.5 (neutral isozyme XylII) [Bacillus subtilis]
Thermal stability: trehalose stabilizes both isozymes at 60°C and 70°C and increases the enzyme activity, thermal deactivation kinetics of enzyme forms XylI and XylII [Bacillus subtilis]; 60 °C (50% final residual activity in presence of 0.5 M trehalose as well as 8fold increased half-life of XylII and 2.5fold of XylI, inactivation in absence of trehalose) [Bacillus subtilis]; 70 °C (35% final residual activity in presence of 0.5 M trehalose as well as 2fold increased half-lives of XylII and XylI, inactivation in absence of trehalose) [Bacillus subtilis]
Names used: xylanase [Bacillus subtilis]